Possible Homo sapiens genes, matched automatically to the figure's text: PCLAF, ENTPD1, PLG, COL6A1, COL6A2, COL6A3, COL6A5, COL6A6, COL7A1, COL8A1, COL8A2, COL9A1, COL9A2, COL9A3, COL10A1, COL11A1, COL11A2, COL12A1, COL13A1, COL14A1, COL15A1, COL16A1, COL17A1, COL18A1, COL19A1, COL20A1, COL21A1, COL22A1, COL23A1, COL24A1, COL25A1, COL26A1, COL27A1, COL28A1, COL1A1, COL1A2, COL4A1, COL4A2, COL4A3, COL4A4, COL4A5, COL4A6, COL5A1, COL5A2, COL5A3, VWF, PDGFA, PDGFB, PDGFC, PDGFD

Caption: The endothelial cell as the maestro of thromboregulation. Non-thrombogenic functions shown in green include the thrombomodulin–thrombin protein C system, tissue factor pathway inhibitor, plasmin generating system, and the heparin antithrombin system. Additionally, there are non-thrombogenic interactions with platelets through CD39, nitric oxide, and the eicosanoid pathway. Non-constitutive “activated” functions (red) on the luminal side of the cell include upregulation of cell adhesion molecules and tissue factor, factor IXa binding, platelet activating factor release (PAF), factor V synthesis, and basally: PDGF release and plasminogen-activated inhibitor–1 release. Abluminal matrix deposition of collagen, vWF, fibronectin and thrombospondin are also shown.
Paper: Endothelial cell culture: beginnings of modern vascular biology. Ralph L. Nachman, et al. J Clin Invest. 2004 Oct 15;114(8):1037-1040. PMC522268, F3
Pathway figure: The endothelial cell as the maestro of thromboregulation
